Left side:
- urea (inside): CHEBI:16199; formula CH4N2O, charge 0; SMILES NC(N)=O
Right side:
- urea (outside): CHEBI:16199; formula CH4N2O, charge 0; SMILES NC(N)=O
Reaction SMILES (left to right): NC(N)=O>>NC(N)=O
Status: approved, transport across a membrane, chemically balanced.

Enzymes curated in Swiss-Prot (30 proteins, 14 organisms):
- Bos taurus (Bovine): AQP3, Aquaporin-3 (Q08DE6; by similarity); SLC14A1, Urea transporter 1 (Q5QF96; experimental; PMID:15845882, PMID:22733730)
- Homo sapiens (Human): AQP7, Aquaporin-7 (O14520; experimental; PMID:9405233); AQP9, Aquaporin-9 (O43315; experimental; PMID:10564231, PMID:9514918); SLC14A1, Urea transporter 1 (Q13336; experimental; PMID:10514515, PMID:7797558, PMID:7989337, PMID:8997401); SLC14A2, Urea transporter 2 (Q15849; experimental; PMID:11502588, PMID:17702749); AQP3, Aquaporin-3 (Q92482; by similarity); AQP10, Aquaporin-10 (Q96PS8; curator inference; PMID:12084581)
- Laccaria bicolor (strain S238N-H82 / ATCC MYA-4686) (Bicoloured deceiver) (Laccaria laccata var. bicolor): Lacbi1:387054, Aquaporin Lacbi1:387054 (B0DAC6; experimental; PMID:21352231)
- Mus musculus (Mouse): Aqp7, Aquaporin-7 (O54794; by similarity); Aqp8, Aquaporin-8 (P56404; experimental; PMID:9388476); Aqp3, Aquaporin-3 (Q8R2N1; by similarity); Slc14a2, Urea transporter 2 (Q8R4T9; experimental; PMID:12217874); Slc14a1, Urea transporter 1 (Q8VHL0; experimental; PMID:11792714); Aqp9, Aquaporin-9 (Q9JJJ3; curator inference; PMID:22081610)
- Oryctolagus cuniculus (Rabbit): SLC14A2, Urea transporter 2 (Q28614; experimental; PMID:8413669, PMID:8997401)
- Plasmodium berghei (strain Anka): AQP, Aquaglyceroporin (A0A509APT1; experimental; PMID:17284593)
- Plasmodium falciparum (isolate 3D7): AQP, Aquaglyceroporin (Q8II36; experimental; PMID:11729204, PMID:16889642)
- Rattus norvegicus (Rat): Aqp3, Aquaporin-3 (P47862; experimental; PMID:7517548, PMID:7526388); Aqp7, Aquaporin-7 (P56403; experimental; PMID:9252401); Aqp9, Aquaporin-9 (P56627; curator inference; PMID:10205677, PMID:9733774); Slc14a1, Urea transporter 1 (P97689; experimental; PMID:8982255); Slc14a2, Urea transporter 2 (Q62668; experimental; PMID:16959825, PMID:8958221)
- Toxoplasma gondii (strain ATCC 50611 / Me49): AQP, Aquaglyceroporin (A0A125YZH9; experimental; PMID:14675763, PMID:16889642)
- Trypanosoma brucei brucei: AQP3, Aquaglyceroporin-3 (Q6ZXT2; experimental; PMID:15294911); AQP2, Aquaglyceroporin-2 (Q6ZXT3; experimental; PMID:15294911)
- Capra hircus (Goat): SLC14A1, Urea transporter 1 (D3INW7; by similarity)
- Macaca fascicularis (Crab-eating macaque) (Cynomolgus monkey): AQP7, Aquaporin-7 (Q4R691; by similarity)
- Ovis aries (Sheep): SLC14A1, Urea transporter 1 (C5MK33; by similarity)
- Sus scrofa (Pig): AQP3, Aquaporin-3 (A9Y006; by similarity)

Literature: PMID:9733774, PMID:10564231

These participants make up RHEA:32799: urea(in) = urea(out)
Cross-references: Reactome R-HSA-444126.3; Reactome R-HSA-507873.4; Reactome R-HSA-507875.4
